CPD-8539 (cpd25340) in ModelSEED biochemistry

formula C13H17N3O14P2R2, charge -2; SMILES *OP(=O)([O-])OC[C@H]1O[C@@H](n2ccc(=O)n(CC[C@H]([NH3+])C(=O)[O-])c2=O)[C@H](O)[C@@H]1OP(=O)([O-])O*

Synonyms: 3-N-3-carboxypropyl-uridine47-tRNAPhe; a 3-[(3S)-3-amino-3-carboxypropyl]-uridine in tRNA; a 3-[(3S)-3-amino-3-carboxypropyl]-uridine47 in tRNAPhe; a tRNA 3-(3-amino-3-carboxypropyl)-uridine

MetaCyc 3-N-3-carboxypropyl-uridine47-tRNAPhe, CPD-8539

Formed in:
- S-Adenosyl-L-methionine + tRNA-uridines <=> H+ + 5-Methylthioadenosine + CPD-8539 (rxn17639, EC 2.5.1.25)
- S-Adenosyl-L-methionine + 16S-rRNA-uracil1498 <=> H+ + 5-Methylthioadenosine + CPD-8539 (rxn43518, EC 2.5.1.25)